Organism: Bos taurus
Type: enzyme
General function: Involved in voltage-gated potassium channel activity

## Pathways
Protein modification; Protein ubiquitination

## Associated metabolites
Potassium

Protein: BTB/POZ domain-containing protein KCTD13 (gene KCTD13, UniProt Q2T9W0, BMDBP02667)